# CYP26A1 (Cytochrome P450 26A1, O43174), Homo sapiens

Lipid metabolism enzyme curated in SwissLipids (SLP:000001674). Curated reactions: 3.

1. all-trans-retinoate + O2 + reduced [NADPH—hemoprotein reductase] => all-trans-(4S-)-hydroxyretinoate + H+ + H2O + oxidized [NADPH—hemoprotein reductase] (RHEA:51493)
2. 1 FMNH2 + 1 O2 + 1 all-trans-(4S)-hydroxyretinoate => 1 FMN + 1 H2O + 1 H+ + 1 all-trans-(4S,16)-dihydroxyretinoate (RHEA:51633)
3. 1 all-trans-retinoate + 1 O2 + 1 FMNH2 => 1 all-trans-18-hydroxyretinoate + 1 FMN + 1 H2O + 1 H+ (RHEA:55857)